FLA4, fasciclin-like arabinogalactan protein 4 (Arabidopsis thaliana)
============================================================

Lipid-related gene in the LIPID MAPS Proteome Database (LMP010210). Gene ID 823808. UniProt Q9SNC3.

Synonyms: salt overly sensitive 5; SOS5
Summary: Isolated in a screen for salt hypersensitive mutants. Mutants have thinner cell walls, abnormal siliques and root growth is inhibited under salt stress. The gene has similarity to arabinogalactan proteins and domains associated with cell adhesion.
GO function: polysaccharide binding (TAS)
GO process: cell adhesion (ISS); multidimensional cell growth (IMP); response to salt stress (IMP)
GO component: anchored component of membrane (TAS); anchored component of plasma membrane (IDA); external side of plasma membrane (IDA); plasma membrane (IDA)
Domains: FAS1 domain